# (5-Phenyl-1,2,4-triazol-3-yl)urea
KEGG compound C15383
Also called: 3-Phenyl-5-ureido-1,2,4-triazole

[Properties]
- Formula: C9H9N5O
- Exact mass: 203.0807
- Mol weight: 203.20

[Cross-references]
- PubChem: 17396380
- ChEBI: 79884
- NIKKAJI: J2.794.282B
